Organisms with evidence: Escherichia coli, Saccharomyces cerevisiae, Arabidopsis thaliana
Source: PlantCyc 17.0

Reactions in order:
1. 5-phospho-α-D-ribose 1-pyrophosphate + uracil => pyrophosphate + UMP (EC 2.4.2.9)
   enzyme: uridine kinase/uracil phosphoribosyltransferase [Arabidopsis thaliana], encoded by AT5G40870; located in cytoplasm; evidence: PMID 17143579. Note: The cDNA encoding a bifunctional enzyme expressing both uridine activity (UK) and uracil phosphoribosyltransferase activity (UPRT) has been identified in Arabidopsis thaliana. The uridine kinase activity was found in the N-terminal region whereas the uracil phosphoribosyltransferase activity was located in the C-terminal region. The molecular function of UK, i.e. catalyzing the formation of uridine 5'-monophosphate (UMP) from uridine and adenine 5'-triphosphate (ATP) and UPRT, i.e. catalyzing the formation of UMP from uracil and phosphoribosyl-alpha-1-pyrophosphate (PRPP), respectively was confirmed in mutants and double mutants of E. coli. These mutants were unable to express UK and/or UPRT activities and therefore unable to use either the uracil compound equivalent 5-fluorouracil (5-FU) or the uridine compound equivalent 5-fluorouridine (5-FD). Wildtype bacteria treated with this compounds show severely retarded growth and this phentotype could be rescued from the unimpaired mutants by transgenic expressing the corresponding AtUT/UPRT1 gene from Arabidopsis thalaiana. The same results were obtained by expression of the single UT or UPRT domains from AtUT/UPTR1 in those mutants. In addition, Arabidopsis wildtype plants also show a retardation growth phenotype and a severe loss of chlorophyll after treatment with 5-FU and 5-FD whereas an Arabidopsis T-DNA insertion mutant defective in the corresponding gene (At5g40870, AtUT/UPRT1) was not impaired at all.
   enzyme: uracil phosphoribosyltransferase [Arabidopsis thaliana], encoded by AT3G53900; located in plastid; evidence: PMID 19563437. Note: Six homologous genes are predicted to encode proteins with uracil phosphoribosyltransferase (UPRT) domains in Arabidopsis thaliana. Five of the six genes are very similar to each other, and encode dual-domain proteins, with the N-terminal encoding a uridine kinase. These genes were named UKL1 through UKL5 (for UK-like). The 6th gene, UPP, encodes a mono-domain UPRT protein. Assays performed with all six genes and Escherichia coli mutants lacking the genes pyrF (responsible for the last step of the de novo pyrimidine synthesis pathway), udp (uridine phosphorylase) and upp (UPRT) tested which of these genes could enable the mutant to grow with uracil as the sole pyrimidine sourcere. The results showed clearly that only the UPP gene was able to restore such growth. Furthermore, characterization of T-DNA insertion mutants for the UPP, UKL1, UKL2 and UKL3 genes showed that the disruption of the single UPP gene is sufficient to abolish UPRT function in Arabidopsis thaliana. Thus, it is believed that the UPRT domains of the UKL1-UKL5 genes are inactive, and that UPP is the only active UPRT in Arabidopsis thaliana. Using a translational fusion between the first 125 amino acids of the UPP protein and the green fluorescent protein it was shown that the protein is targeted to plastids.

Genes (2): AT5G40870, AT3G53900

Pathway name: pyrimidine nucleobases salvage I

Identifier: PWY-7183
Pathway class: Pyrimidine Nucleotide Salvage
Part of: superpathway of pyrimidine nucleobases salvage; superpathway of pyrimidine ribonucleosides salvage
Linked pathways: uracil -> transport; UMP -> UTP and CTP de novo biosynthesis
Expected taxonomic range: Fungi; Viridiplantae; Archaea; Bacteria
References: PMID 14658380, 19563437, 21828290, 12244448, 15685165

Summary:
General Background The essential ribonucleoside triphosphates (UTP and CTP) can be synthesized either de novo (see superpathway of pyrimidine ribonucleotides de novo biosynthesis) or by utilizing free pyrimidine bases (uracil and cytosine) or their nucleosides (uridine and cytidine) by importing them from the environment. Both free bases and nucleosides can be imported into the cell by specialized transporters [PMID 8982282, 22616996, 22857534]. On the other hand, nucleotides (which are phosphorylated) can not be imported due to their negative charge, and thus can not be salvaged from the environment. Salvage is very important for many types of organisms and cells. Studies with the plant Arabidopsis thaliana showed that uracil salvage is necessary for early development [PMID 19563437] and that uridine salvage plays a crucial role in photoassimilate allocation and partioning [PMID 21828290]. The inability to salvage uracil caused a light-dependent dramatic pale-green to albino phenotype, dwarfism and the inability to produce viable progeny in loss-of-function mutants [PMID 19563437]. In mammals it is generally accepted that only the liver and kidney maintain de novo pyrimidine and purine synthesis, and supply other tissues and organs, including the brain, with pyrimidine nucleosides (mainly uridine) and purine nucleosides and bases for nucleotide synthesis [PMID 11782482, 15772079, 16769123]. Any of the pyrimidine bases and pyrimidine nucleosides can in theory serve as a total source of pyrimidine for ribonucleoside triphosphates biosynthesis (and subsequently for deoxyribonucleoside triphosphates synthesis). It is well documented that yeast prefer to salvage nucleobases, while animals prefer the salvage of nucleosides. About This Pathway The key enzyme in the salvage of the pyrimidine nucleobase uracil is uracil phosphoribosyltransferase (UPRT) (EC 2.4.2.9), which transfers a phosphoribosyl group from 5-phospho-α-D-ribose 1-diphosphate (PRPP) to uracil, generating UMP in a single step. The enzyme is found in archaea, bacteria, lower eukaryotes and plants [PMID 16660311, 216696, 2189783, 8856065, 11773618, 14658380]. This pathway was shown to be the major route for uracil salvage in potato tubers [PMID 12244448]. Mammals lack the enzyme, and thereby are unable to perform the one-step salvage of uracil [PMID 15685165] and are limited to recycling pyrimidine nucleosides via uridine kinases (see pyrimidine ribonucleosides salvage I). Some archaea, bacteria and lower eukaryotes that possess the enzyme cytosine deaminase (EC 3.5.4.1) are also able to salvage exogenously supplied cytosine by converting it to uracil (see pyrimidine nucleobases salvage II).
